Left side:
- (2S,3R)-diaminobutanoate [(2S,3R)-diazaniumylbutanoate zwitterion]: CHEBI:229741; formula C4H10N2O2, charge 0; SMILES C[C@@H]([NH3+])[C@H](N)C(=O)[O-]
Right side:
- (2S,3S)-diaminobutanoate [(2S,3S)-diazaniumylbutanoate zwitterion]: CHEBI:229742; formula C4H10N2O2, charge 0; SMILES C[C@H]([NH3+])[C@H](N)C(=O)[O-]
Reaction SMILES (left to right): C[C@@H]([NH3+])[C@H](N)C(=O)[O-]>>C[C@H]([NH3+])[C@H](N)C(=O)[O-]
Status: approved, chemically balanced.

Literature: PMID:38456538

These participants make up RHEA:81227: (2S,3R)-diaminobutanoate = (2S,3S)-diaminobutanoate
Cross-references: MetaCyc RXN-24621
